Konduru2020 - Genome-scale metabolic reconstruction and in silico analysis of rice leaf blight pathogen, Xanthomonas oryzae (BioModels MODEL1912100001): Porphyrin and chlorophyll metabolism
Organism: Xanthomonas oryzae
22 reactions and 20 genes.

1. NNDMBP, EC 2.4.2.21
   5,6-dimethylbenzimidazole + Nicotinate D-ribonucleotide → H+ + Nicotinate + a-ribazole 5'-phosphate  (cytosol or cell or cytosol)
   Genes: XOO1351

2. COPS, EC 2.7.8.26
   Adenosylcobinamide-GDP + a-ribazole 5'-phosphate → adenosylcobalamin 5'-phosphate + GMP + H+  (cytosol or cell or cytosol)
   Genes: XOO1353

3. AC5PP, EC 3.1.3.73
   adenosylcobalamin 5'-phosphate + H2O ⇌ Coenzyme B12 + Phosphate  (cytosol or cell or cytosol)
   Genes: XOO1352
   Note: coenzB12[c] is a dead end

4. Cob(I)alamin adenosyltransferase (CBLAT), EC 2.5.1.17
   ATP + cobinamide + H+ ⇌ adenosylcobinamide + Inorganic triphosphate  (cytosol or cell or cytosol)
   Genes: XOO1349 or XOO3743

5. ADCK, EC 2.7.1.156
   adenosylcobinamide + ATP → adenosyl-cobinamide phosphate + ADP + H+  (cytosol or cell or cytosol)
   Genes: XOO1350

6. ACOPGT, EC 2.7.7.62
   adenosyl-cobinamide phosphate + GTP + H+ → Adenosylcobinamide-GDP + Diphosphate  (cytosol or cell or cytosol)
   Genes: XOO1350

7. Porphobilinogen synthase (PPBNGS), EC 4.2.1.24
   2 5-Amino-4-oxopentanoate ⇌ 2 H2O + H+ + Porphobilinogen  (cytosol or cell or cytosol)
   Genes: XOO0402

8. PBGNAL, EC 2.5.1.61
   H2O + 4 Porphobilinogen ⇌ 4 H+ + Hydroxymethylbilane + 4 Ammonia  (cytosol or cell or cytosol)
   Genes: XOO4007

9. Uroporphyrinogen-III synthase (UPP3S), EC 4.2.1.75
   Hydroxymethylbilane → H2O + Uroporphyrinogen III  (cytosol or cell or cytosol)
   Genes: XOO4088

10. Uroporphyrinogen decarboxylase (uroporphyrinogen III) (UPPDC1), EC 4.1.1.37
   4 H+ + Uroporphyrinogen III → 4 CO2 + Coproporphyrinogen III  (cytosol or cell or cytosol)
   Genes: XOO1242

11. Coproporphyrinogen oxidase (O2 required) (CPPPGO), EC 1.3.3.3
   Coproporphyrinogen III + 2 H+ + O2 → 2 CO2 + 2 H2O + Protoporphyrinogen IX  (cytosol or cell or cytosol)
   Genes: XOO4239

12. Protoporphyrinogen oxidase (aerobic) (PPPGO), EC 1.3.3.4
   1.5 O2 + Protoporphyrinogen IX → 3 H2O + Protoporphyrin  (cytosol or cell or cytosol)
   Genes: XOO3644

13. Ferrochelatase (FCLT), EC 4.99.1.1
   Fe2+ + Protoporphyrin → 2 H+ + Protoheme  (cytosol or cell or cytosol)
   Genes: XOO4410

14. COPSAMOR, EC 1.3.99.22
   2 S-Adenosyl-L-methionine + Coproporphyrinogen III → 2 CO2 + 2 5'-Deoxyadenosine + 2 L-Methionine + Protoporphyrinogen IX  (cytosol or cell or cytosol)
   Genes: XOO1140

15. Uroporphyrinogen methyltransferase (UPP3MT), EC 2.1.1.107
   2 S-Adenosyl-L-methionine + Uroporphyrinogen III → 2 S-Adenosyl-L-homocysteine + H+ + Precorrin-2  (cytosol or cell or cytosol)
   Genes: XOO3408 or XOO4087

16. SAMUPMT, EC 1.3.1.76
   Nicotinamide adenine dinucleotide + Precorrin-2 → 2 H+ + Nicotinamide adenine dinucleotide - reduced + Sirohydrochlorin  (cytosol or cell or cytosol)
   Genes: XOO3408 or XOO3102

17. UKRXN2
   Hydroxymethylbilane ⇌ H2O + Uroporphyrinogen I  (cytosol or cell or cytosol)
   Genes: none (spontaneous)

18. Uroporphyrinogen decarboxylase (uroporphyrinogen I) (UPPDC2), EC 4.1.1.37
   4 H+ + Uroporphyrinogen I ⇌ 4 CO2 + Coproporphyrinogen I  (cytosol or cell or cytosol)
   Genes: XOO1242

19. COPGOX
   Coproporphyrinogen I + Nicotinamide adenine dinucleotide phosphate ⇌ Coproporphyrin I + 5 H+ + Nicotinamide adenine dinucleotide phosphate - reduced  (cytosol or cell or cytosol)
   Note: from reinhartii model

20. Glutamate-1-semialdehyde aminotransferase (G1SAT), EC 5.4.3.8
   L-Glutamate 1-semialdehyde ⇌ 5-Amino-4-oxopentanoate  (cytosol or cell or cytosol)
   Genes: XOO1232

21. GLSANOR, EC 1.2.1.70
   L-Glutamyl-tRNA(Glu) + H+ + Nicotinamide adenine dinucleotide phosphate - reduced ⇌ L-Glutamate 1-semialdehyde + Nicotinamide adenine dinucleotide phosphate + tRNA (Glu)  (cytosol or cell or cytosol)
   Genes: XOO3607

22. LGTRL, EC 6.1.1.17, 6.1.1.24
   ATP + L-Glutamate + tRNA (Glu) → AMP + L-Glutamyl-tRNA(Glu) + Diphosphate  (cytosol or cell or cytosol)
   Genes: XOO1504